Feist2006_methanogenesis_OptiAcetate (BioModels MODEL5662377562): Reactions with no subsystem (part 1 of 3)
Organism: an unnamed organism
602 reactions.

1. alcohol dehydrogenase 2-propanol NADP (ALCD20y), EC 1.1.1.80
   2-Propanol + NADP+ <-> Acetone + H+ + NADPH  (cytosol)

2. L-Isoleucine exchange (EX_ile_L_e_)
   L-Isoleucine ->  (extracellular)

3. unknown degradation product of cbl1 for adocbl-HBI synthesis exchange (EX_unknown_cbl1deg_e_)
   unknown degradation product of cbl1 for adocbl-HBI synthesis ->  (extracellular)

4. guanine deaminase (GUAD), EC 3.5.4.3
   Guanine + H+ + H2O -> Ammonium + Xanthine  (cytosol)

5. xanthine phosphoribosyltransferase (XPPT), EC 2.4.2.22, 2.4.2.8
   5-Phospho-alpha-D-ribose 1-diphosphate + Xanthine -> Diphosphate + Xanthosine 5 -phosphate  (cytosol)

6. GMP synthase (GMPS), EC 6.3.5.2
   ATP + Ammonium + Xanthosine 5 -phosphate -> AMP + GMP + 2 H+ + Diphosphate  (cytosol)

7. guanylate kinase GMP:ATP (GK1), EC 2.7.4.8
   ATP + GMP <-> ADP + GDP  (cytosol)

8. GMP synthase (GMPS2), EC 6.3.5.2
   ATP + L-Glutamine + H2O + Xanthosine 5 -phosphate -> AMP + L-Glutamate + GMP + 2 H+ + Diphosphate  (cytosol)

9. Glutamyl-tRNA synthetase (GLUTRS), EC 6.1.1, 6.1.1.17, 6.1.1.24
   ATP + L-Glutamate + tRNA Glu -> AMP + L-Glutamyl-tRNA Glu + Diphosphate  (cytosol)

10. glutamyl-tRNA reductase (GLUTRR), EC 1.2.1.70
   L-Glutamyl-tRNA Glu + H+ + NADPH -> L-Glutamate 1-semialdehyde + NADP+ + tRNA Glu  (cytosol)

11. glutamate-1-semialdehyde aminotransferase (G1SATi)
   L-Glutamate 1-semialdehyde -> 5-Amino-4-oxopentanoate  (cytosol)

12. porphobilinogen synthase (PPBNGS), EC 4.2.1.24
   2 5-Amino-4-oxopentanoate -> H+ + 2 H2O + Porphobilinogen  (cytosol)

13. hydroxymethylbilane synthase (HMBS), EC 2.5.1.61, 4.3.1.8
   H2O + 4 Porphobilinogen -> Hydroxymethylbilane + 4 Ammonium  (cytosol)

14. uroporphyrinogen-III synthase (UPP3S), EC 4.2.1.75
   Hydroxymethylbilane -> H2O + Uroporphyrinogen III  (cytosol)

15. uroporphyrinogen methyltransferase (UPP3MT), EC 2.1.1.107
   2 S-Adenosyl-L-methionine + Uroporphyrinogen III -> 2 S-Adenosyl-L-homocysteine + dihydrosirohydrochlorin + H+  (cytosol)

16. _adenosylhomocysteinase (AHC)
   S-Adenosyl-L-homocysteine + H2O <-> Adenosine + L-Homocysteine  (cytosol)

17. adenosine kinase (ADNK1), EC 2.7.1.20, 2.7.1.74
   Adenosine + ATP -> ADP + AMP + H+  (cytosol)

18. methionine synthase (METS), EC 2.1.1.13
   5-Methyltetrahydrofolate + L-Homocysteine -> H+ + L-Methionine + 5 6 7 8-Tetrahydrofolate  (cytosol)

19. methionine adenosyltransferase (METAT), EC 2.5.1.6
   ATP + H2O + L-Methionine -> S-Adenosyl-L-methionine + Phosphate + Diphosphate  (cytosol)

20. adenosylmethionine-8-amino-7-oxononanoate transaminase (AMAOTr), EC 2.6.1.62
   8-Amino-7-oxononanoate + S-Adenosyl-L-methionine <-> S-Adenosyl-4-methylthio-2-oxobutanoate + 7 8-Diaminononanoate  (cytosol)

21. dethiobiotin synthase (DBTSr)
   ATP + CO2 + 7 8-Diaminononanoate <-> ADP + Dethiobiotin + 3 H+ + Phosphate  (cytosol)

22. biotin synthase (BTS3r), EC 2.8.1.6
   Dethiobiotin + 2 Sulfur <-> Biotin + Hydrogen sulfide  (cytosol)

23. biotin- acetyl-CoA-carboxylase ligase (BACCL), EC 6.2.1.11, 6.3.4.10, 6.3.4.11
   ATP + Biotin + H+ -> Biotinyl-5 -AMP + Diphosphate  (cytosol)

24. cysteine synthase reversible (CYSSr)
   O-Acetyl-L-serine + Hydrogen sulfide <-> Acetate + L-Cysteine + H+  (cytosol)

25. acetate kinase (ACKr), EC 2.7.2.1, 2.7.2.15
   Acetate + ATP <-> Acetyl phosphate + ADP  (cytosol)

26. acylphosphatase 2 (ACYP_2), EC 3.6.1.7
   Acetyl phosphate + H2O -> Acetate + H+ + Phosphate  (cytosol)

27. _phosphotransacetylase (PTAr), EC 2.3.1.8
   Acetyl-CoA + Phosphate <-> Acetyl phosphate + CoA  (cytosol)

28. sulfomethyl thiazolidine synthase (SMTZS)
   2-sulfoacetaldehyde + L-Cysteine -> 2- sulfomethyl thiazolidine-4-carboxylic acid + H2O  (cytosol)

29. sulfoethylcysteine synthase (SECS)
   2- sulfomethyl thiazolidine-4-carboxylic acid + H+ + NADH -> NAD+ + sulfoethylcysteine  (cytosol)

30. coenzyme M synthase (COMS)
   H2O + sulfoethylcysteine -> coenzyme m + Ammonium + Pyruvate  (cytosol)

31. Monomethylamine methyltransferase (MMAMT), EC 2.1.1.247, 2.1.1.248
   coenzyme m + monomethylamine -> methylcoenzyme m + Ammonium  (cytosol)

32. Methyl-coenzyme M reductase (MCR)
   coenzyme b + methylcoenzyme m -> methane + heterodisulfide  (cytosol)

33. Methylthiol: coenzyme M methyltransferase (MTCMMT)
   coenzyme m + Dimethyl sulfide -> Methanethiol + methylcoenzyme m  (cytosol)

34. Dimethylamine methyltransferase (DMAMT), EC 2.1.1.247, 2.1.1.249
   coenzyme m + dimethylamine -> methylcoenzyme m + monomethylamine  (cytosol)

35. Trimethylamine methyltransferase (TMAMT), EC 2.1.1.247, 2.1.1.250
   coenzyme m + trimethylamine -> dimethylamine + methylcoenzyme m  (cytosol)

36. Methanol: coenzyme M methyltransferase (MCMMT), EC 2.1.1.246, 2.1.1.90
   coenzyme m + Methanol -> H2O + methylcoenzyme m  (cytosol)

37. Mb Biomass function 70 GAM (Mb_biomass_70)
   0.002698 2-O- 3 -hydroxy phytanyl-3-O-phytanyl-sn-glycero-l-phosphoethanolamine + 0.01012 2-O- 3 -hydroxy phytanyl-3-O-phytanyl-sn-glycerol-1-phospho-3 -sn-glycerol + 0.01349 2-O- 3 -hydroxyl phytanyl-3-O-phytanyl-sn-glycero-1-phospho-myo-inositol + 0.01147 2-O- 3 -hydroxy phytanyl-3-O-phytanyl-sn-glycero-l-phosphoserine + 5e-05 Acetyl-CoA + 0.00474 Adenosylcobalamin-HBI + 0.5621 L-Alanine + 0.001 AMP + 0.3237 L-Arginine + 0.2638 L-Asparagine + 0.2638 L-Aspartate + 70.1846 ATP + 6e-06 CoA + 0.0005 coenzyme b + 0.02056 coenzyme m + 0.1379 CTP + 0.1002 L-Cysteine + 0.03312 dATP + 0.02153 dCTP + 0.02153 dGTP + 0.000674 2 3-O-phytanyl-sn-glycero-1-phosphoethanolamine + 0.000674 2 3-di-O-phytanyl-sn-glycerol-1-phospho-3 -sn-glycerol + 0.002698 2 3-O-phytanyl-sn-glycero-1-phospho-myo-inositol + 0.001349 2 3-O-phytanyl-sn-glycero-1-phosphoserine + 0.03312 dTTP + 5e-06 coenzyme F390 adenosine + 5e-06 coenzyme F390 guanosine + 4.3e-05 coenzyme ferredoxin 420-2 oxidized + 2.6e-05 coenzyme ferredoxin 420-3 + 0.000374 coenzyme ferredoxin 420-4 + 0.000299 coenzyme ferredoxin 420-5 + 1.1e-05 coenzyme ferredoxin 420-6 + 1e-06 coenzyme ferredoxin 420-7 + 0.002 coenzyme F430 + 0.01619 glucosaminyl archaetidyl-myo-inositol + 0.288 L-Glutamine + 0.288 L-Glutamate + 0.6704 Glycine + 0.01543 glycogen + 0.2222 GTP + 70 H2O + 0.02362 tetrahydrosarcinapterin + 0.1037 L-Histidine + 0.0047 sym-Homospermidine + 0.3179 L-Isoleucine + 0.493 L-Leucine + 0.3755 L-Lysine + 0.1682 L-Methionine + 0.00215 NAD+ + 5e-05 NADH + 0.00013 NADP+ + 0.0004 NADPH + 0.2027 L-Phenylalanine + 0.2419 L-Proline + 0.0262 Putrescine + 0.2361 L-Serine + 3e-06 Succinyl-CoA + 6.1e-05 5 6 7 8-Tetrahydrofolate + 0.2776 L-Threonine + 0.0622 L-Tryptophan + 0.1509 L-Tyrosine + 0.1489 UTP + 0.4631 L-Valine -> 69.998 ADP + 69.9976 H+ + 70 Phosphate + 0.799 Diphosphate  (cytosol)

38. malic enzyme (ME1_rev), EC 1.1.1.38, 1.1.1.39
   L-Malate + NAD+ <-> CO2 + NADH + Pyruvate  (cytosol)

39. L-lactate dehydrogenase (LDH_L), EC 1.1.1.27
   L-Lactate + NAD+ <-> H+ + NADH + Pyruvate  (cytosol)

40. Pyruvate phosphate dikinase. (PPDK), EC 2.7.9.1
   ATP + Phosphate + Pyruvate -> AMP + H+ + Phosphoenolpyruvate + Diphosphate  (cytosol)

41. _enolase (ENO), EC 4.2.1.11
   D-Glycerate 2-phosphate <-> H2O + Phosphoenolpyruvate  (cytosol)

42. 3-phosphoshikimate 1-carboxyvinyltransferase (PSCVT), EC 2.5.1.19
   Phosphoenolpyruvate + Shikimate 5-phosphate <-> 5-O- 1-Carboxyvinyl -3-phosphoshikimate + Phosphate  (cytosol)

43. chorismate synthase (CHORS), EC 4.2.3.5
   5-O- 1-Carboxyvinyl -3-phosphoshikimate -> chorismate + Phosphate  (cytosol)

44. chorismate mutase (CHORM), EC 5.4.99.5
   chorismate -> Prephenate  (cytosol)

45. prephenate dehydratase (PPNDH), EC 4.2.1.51, 4.2.1.91
   H+ + Prephenate -> CO2 + H2O + Phenylpyruvate  (cytosol)

46. phenylalanine transaminase (PHETA1), EC 2.6.1.1, 2.6.1.5, 2.6.1.57
   2-Oxoglutarate + L-Phenylalanine <-> L-Glutamate + Phenylpyruvate  (cytosol)

47. 5-Oxoproline amidohydrolase ATP-hydrolysing (OPAH), EC 3.5.2.9
   5-Oxoproline + ATP + 2 H2O <-> ADP + L-Glutamate + H+ + Phosphate  (cytosol)

48. aspartate transaminase (ASPTA), EC 2.6.1.1
   2-Oxoglutarate + L-Aspartate <-> L-Glutamate + Oxaloacetate  (cytosol)

49. glutamate 5-kinase (GLU5K), EC 2.7.2.11
   ATP + L-Glutamate -> ADP + L-Glutamate 5-phosphate  (cytosol)

50. glutamate-5-semialdehyde dehydrogenase (G5SD2), EC 1.2.1.41
   L-Glutamate 5-phosphate + H+ + NADH -> L-Glutamate 5-semialdehyde + NAD+ + Phosphate  (cytosol)

51. L-glutamate 5-semialdehyde dehydratase reversible (G5SADr)
   L-Glutamate 5-semialdehyde <-> 1-Pyrroline-5-carboxylate + H+ + H2O  (cytosol)

52. pyrroline-5-carboxylate reductase (P5CRx), EC 1.5.1.2, 1.5.99.8
   1-Pyrroline-5-carboxylate + 2 H+ + NADH -> NAD+ + L-Proline  (cytosol)

53. Prolyl-tRNA synthetase (PROTRS), EC 6.1.1.15
   ATP + L-Proline + tRNA Pro -> AMP + Diphosphate + L-Prolyl-tRNA Pro  (cytosol)

54. Glutamyl-tRNA synthetase Gln (GLUTRS_Gln_)
   ATP + L-Glutamate + tRNA Gln -> AMP + L-Glutamyl-tRNA Gln + Diphosphate  (cytosol)

55. glutamyl-tRNA Gln amidotransferase (GLNTRAT), EC 6.3.5.7
   ATP + L-Glutamine + L-Glutamyl-tRNA Gln + H2O -> ADP + L-Glutaminyl-tRNA Gln + L-Glutamate + H+ + Phosphate  (cytosol)

56. isoleucine transaminase (ILETA), EC 2.6.1.42
   2-Oxoglutarate + L-Isoleucine <-> S -3-Methyl-2-oxopentanoate + L-Glutamate  (cytosol)

57. gamma-F420-0:gamma-L-glutamate ligase (GF4GL_0), EC 6.3.2.31
   coenzyme ferredoxin 420-0 + L-Glutamate + GTP -> coenzyme ferredoxin 420-1 + GDP + H+ + Phosphate  (cytosol)

58. gamma-F420-1:gamma-L-glutamate ligase (GF4GL_1), EC 6.3.2.34
   coenzyme ferredoxin 420-1 + L-Glutamate + GTP -> coenzyme ferredoxin 420-2 oxidized + GDP + H+ + Phosphate  (cytosol)

59. glucose 6-phosphate dehydrogenase F420-Dependent (G6PDH3)
   coenzyme ferredoxin 420-2 oxidized + D-Glucose 6-phosphate -> 6-phospho-D-glucono-1 5-lactone + coenzyme ferredoxin 420-2 reduced  (cytosol)

60. tetrahydromethanopterin synthesis reaction 9 (H4MPTS9)
   7 8-dihydropterin-6-ylmethyl-4- B-D-ribofuranosyl aminobenzene 5 -phosphate + coenzyme ferredoxin 420-2 reduced -> 7 8-dihydropterin-6-ylmethyl-1- 4-aminophenyl -1-deoxy-D-ribitol 5 -phosphate + coenzyme ferredoxin 420-2 oxidized  (cytosol)

61. tetrahydromethanopterin synthesis reaction 10 (H4MPTS10)
   7 8-dihydropterin-6-ylmethyl-1- 4-aminophenyl -1-deoxy-D-ribitol 5 -phosphate + H2O -> 7 8-dihydropterin-6-ylmethyl-1- 4-aminophenyl -1-deoxy-D-ribitol + Phosphate  (cytosol)

62. tetrahydromethanopterin synthesis reaction 11 (H4MPTS11)
   7 8-dihydropterin-6-ylmethyl-1- 4-aminophenyl -1-deoxy-D-ribitol + 5-Phospho-alpha-D-ribose 1-diphosphate -> 7 8-dihydropterin-6-ylmethyl-1- 4-aminophenyl -1-deoxy-5- 1-A-D-ribofuranosyl 5 -phosphate -D-ribitol + Diphosphate  (cytosol)

63. tetrahydromethanopterin synthesis reaction 12 (H4MPTS12)
   ATP + 7 8-dihydropterin-6-ylmethyl-1- 4-aminophenyl -1-deoxy-5- 1-A-D-ribofuranosyl 5 -phosphate -D-ribitol -> ADP + 7 8-dihydropterin-6-ylmethyl-1- 4-aminophenyl -1-deoxy-5- 1-A-D-ribofuranosyl 5 -diphosphate -D-ribitol  (cytosol)

64. tetrahydromethanopterin synthesis reaction 13 (H4MPTS13)
   ATP + 7 8-dihydropterin-6-ylmethyl-1- 4-aminophenyl -1-deoxy-5- 1-A-D-ribofuranosyl 5 -diphosphate -D-ribitol -> ADP + 7 8-dihydropterin-6-ylmethyl-1- 4-aminophenyl -1-deoxy-5- 1-A-D-ribofuranosyl 5 -triphosphate -D-ribitol  (cytosol)

65. tetrahydromethanopterin synthesis reaction 14 (H4MPTS14)
   S -2-Hydroxyglutarate + 7 8-dihydropterin-6-ylmethyl-1- 4-aminophenyl -1-deoxy-5- 1-A-D-ribofuranosyl 5 -triphosphate -D-ribitol -> didemethylated 7 8-dihydromethanopterin + Diphosphate  (cytosol)

66. tetrahydromethanopterin synthesis reaction 15 (H4MPTS15)
   S-Adenosyl-L-methionine + didemethylated 7 8-dihydromethanopterin -> S-Adenosyl-L-homocysteine + H+ + monomethylated 7 8-dihydromethanoterin  (cytosol)

67. tetrahydromethanopterin synthesis reaction 16 (H4MPTS16)
   S-Adenosyl-L-methionine + monomethylated 7 8-dihydromethanoterin -> S-Adenosyl-L-homocysteine + H+ + 7 8-dihydromethanopterin  (cytosol)

68. dihydromethanoterin reductase (H2MPTR)
   coenzyme ferredoxin 420-2 reduced + 7 8-dihydromethanopterin -> coenzyme ferredoxin 420-2 oxidized + 5 6 7 8-tetrahydromethanopterin  (cytosol)

69. gamma-F420-2:gamma-L-glutamate ligase (GF4GL_2)
   coenzyme ferredoxin 420-2 oxidized + L-Glutamate + GTP -> coenzyme ferredoxin 420-3 + GDP + H+ + Phosphate  (cytosol)

70. gamma-F420-3:gamma-L-glutamate ligase (GF4GL_3)
   coenzyme ferredoxin 420-3 + L-Glutamate + GTP -> coenzyme ferredoxin 420-4 + GDP + H+ + Phosphate  (cytosol)

71. gamma-F420-4:gamma-L-glutamate ligase (GF4GL_4)
   coenzyme ferredoxin 420-4 + L-Glutamate + GTP -> coenzyme ferredoxin 420-5 + GDP + H+ + Phosphate  (cytosol)

72. gamma-F420-5:gamma-L-glutamate ligase (GF4GL_5)
   coenzyme ferredoxin 420-5 + L-Glutamate + GTP -> coenzyme ferredoxin 420-6 + GDP + H+ + Phosphate  (cytosol)

73. gamma-F420-6:gamma-L-glutamate ligase (GF4GL_6)
   coenzyme ferredoxin 420-6 + L-Glutamate + GTP -> coenzyme ferredoxin 420-7 + GDP + H+ + Phosphate  (cytosol)

74. coenzyme F420-dependent N 5 N 10 -methenyltetrahydrosarcinapterin dehydrogenase (F4MTSPD)
   coenzyme ferredoxin 420-2 reduced + methenyl-tetrahydrosarcinapterin <-> coenzyme ferredoxin 420-2 oxidized + H+ + N5 N10-methylene-5 6 7 8-tetrahydromethanopterin  (cytosol)

75. coenzyme F420-dependent N 5 N 10 -methenyltetrahydrosarcinapterin reductase (F4MTSPR)
   coenzyme ferredoxin 420-2 reduced + N5 N10-methylene-5 6 7 8-tetrahydromethanopterin <-> coenzyme ferredoxin 420-2 oxidized + N5-methyl-tetrahydrosarcinapterin  (cytosol)

76. coenzyme F390 synthetase ATP (CF3Sa), EC 2.7.7.
   ATP + coenzyme ferredoxin 420-2 oxidized -> coenzyme F390 adenosine + Diphosphate  (cytosol)

77. coenzyme F390 hydrolase ATP (CF3Ha)
   coenzyme F390 adenosine + H2O -> AMP + coenzyme ferredoxin 420-2 oxidized + H+  (cytosol)

78. F420 dependent NADP reductase (F4NPR)
   coenzyme ferredoxin 420-2 oxidized + H+ + NADPH <-> coenzyme ferredoxin 420-2 reduced + NADP+  (cytosol)

79. glutamate synthase F420 (GLUS_F420_)
   2-Oxoglutarate + coenzyme ferredoxin 420-2 reduced + L-Glutamine -> coenzyme ferredoxin 420-2 oxidized + 2 L-Glutamate  (cytosol)

80. coenzyme F390 synthetase GTP (CF3Sg), EC 2.7.7.
   coenzyme ferredoxin 420-2 oxidized + GTP -> coenzyme F390 guanosine + Diphosphate  (cytosol)

81. coenzyme F390 hydrolase GTP (CF3Hg)
   coenzyme F390 guanosine + H2O -> coenzyme ferredoxin 420-2 oxidized + GMP + H+  (cytosol)

82. dihydroorotic acid dehydrogenase f420 (DHORD7)
   S -Dihydroorotate + coenzyme ferredoxin 420-2 oxidized <-> coenzyme ferredoxin 420-2 reduced + Orotate  (cytosol)

83. F420H2 oxidase (F4H2O)
   2 coenzyme ferredoxin 420-2 reduced + O2 <-> 2 coenzyme ferredoxin 420-2 oxidized + 2 H2O  (cytosol)

84. F420-Reducing Hydrogenase (F4RHi)
   coenzyme ferredoxin 420-2 oxidized + H2 -> coenzyme ferredoxin 420-2 reduced  (cytosol)

85. isopentenyl diphosphate isomerase type3 (IPDDI3x)
   coenzyme ferredoxin 420-2 oxidized + H+ + Isopentenyl diphosphate + NADH -> Dimethylallyl diphosphate + coenzyme ferredoxin 420-2 reduced + NAD+  (cytosol)

86. _dimethylallyltranstransferase (DMATT), EC 2.5.1.1
   Dimethylallyl diphosphate + Isopentenyl diphosphate -> Geranyl diphosphate + Diphosphate  (cytosol)

87. _geranyltranstransferase (GRTT), EC 2.5.1.10
   Geranyl diphosphate + Isopentenyl diphosphate -> Farnesyl diphosphate + Diphosphate  (cytosol)

88. _farnesyltranstransferase (FRTT), EC 2.5.1.29
   Farnesyl diphosphate + Isopentenyl diphosphate -> Geranylgeranyl diphosphate + Diphosphate  (cytosol)

89. digeranylgeranylglyceryl phosphate synthase (DGGGPS)
   Geranylgeranyl diphosphate + S -3-O-geranylgeranylglyceryl phosphate -> digeranylgeranylglyceryl phosphate + Diphosphate  (cytosol)

90. CDP-2 3-di-O-geranylgeranyl-sn-glycerol synthase (CDGGGS)
   CTP + digeranylgeranylglyceryl phosphate + H+ -> CDP-2 3-digeranylgeranyl-sn-glycerol + Diphosphate  (cytosol)

91. CDP-2 3-di-O-geranylgeranyl-sn-glyceroserine O-archaetidyltransferase (CDGGGSAT)
   CDP-2 3-digeranylgeranyl-sn-glycerol + L-Serine -> CMP + 2 3-di-O-geranylgeranyl-sn-glyceroserine + H+  (cytosol)

92. archaetidylserine hydrogenase (ATSH)
   2 3-di-O-geranylgeranyl-sn-glyceroserine + 8 H+ + 8 NADPH -> 2 3-O-phytanyl-sn-glycero-1-phosphoserine + 8 NADP+  (cytosol)

93. archaetidylserine decarboxylase (ASD)
   2 3-O-phytanyl-sn-glycero-1-phosphoserine + H+ -> CO2 + 2 3-O-phytanyl-sn-glycero-1-phosphoethanolamine  (cytosol)

94. CDP-alcohol phosphatidyltransferase glycerol 1-phosphate (CDGGGPP3)
   CDP-2 3-digeranylgeranyl-sn-glycerol + Glycerol 1-phosphate -> CMP + 2 3-di-O-geranyl-sn-glycerol-1-phospho-3 -sn-glycerol phosphate + H+  (cytosol)

95. digeranyl-sn-glycerol-1-phospho-3 -sn-glycerol phosphatase (DGGPGP)
   2 3-di-O-geranyl-sn-glycerol-1-phospho-3 -sn-glycerol phosphate + H2O -> 2 3-di-O-geranyl-sn-glycerol-1-phospho-3 -sn-glycerol + Phosphate  (cytosol)

96. archaetidylglycerol hydrogenase (ATGH)
   2 3-di-O-geranyl-sn-glycerol-1-phospho-3 -sn-glycerol + 8 H+ + 8 NADPH -> 2 3-di-O-phytanyl-sn-glycerol-1-phospho-3 -sn-glycerol + 8 NADP+  (cytosol)

97. CDP-digeranyl-sn-glycero-myo-inositol 3-phosphatidyltransferase (CDGGIPT)
   CDP-2 3-digeranylgeranyl-sn-glycerol + myo-Inositol -> CMP + 2 3-di-O-geranyl-sn-glycero-1-phospho-myo-inositol + H+  (cytosol)

98. archaetidylinositol hydrogenase (ATIH)
   2 3-di-O-geranyl-sn-glycero-1-phospho-myo-inositol + 8 H+ + 8 NADPH -> 2 3-O-phytanyl-sn-glycero-1-phospho-myo-inositol + 8 NADP+  (cytosol)

99. archaeatidylinositol N-acetylglucosaminyltransferase (AGAIAGT)
   2 3-O-phytanyl-sn-glycero-1-phospho-myo-inositol + UDP-N-acetyl-D-glucosamine -> N-Acetyl-D-glucosaminyl archaetidylinositol + H+ + UDP  (cytosol)

100. N-acetylglucosaminylarchaeatidylinositol deacetylase (AGAID)
   N-Acetyl-D-glucosaminyl archaetidylinositol + H2O -> Acetate + glucosaminyl archaetidyl-myo-inositol  (cytosol)

101. geranylgeranylglyceryl phosphate synthase (GGGPS)
   Geranylgeranyl diphosphate + Glycerol 1-phosphate -> S -3-O-geranylgeranylglyceryl phosphate + Diphosphate  (cytosol)

102. 2-O- 3 -hydroxy geranyl-3-O-geranyl-sn-glycerol synthase (DGGGPS2)
   3-hydroxy-geranylgeranyl diphosphate + S -3-O-geranylgeranylglyceryl phosphate -> 2-O- 3 -hydroxy geranyl-3-O-geranyl-sn-glycerol + Diphosphate  (cytosol)

103. CDP-2-O- 3 -hydroxy geranyl-3-O-geranyl-sn-glycerol synthase (CDGGGS2)
   2-O- 3 -hydroxy geranyl-3-O-geranyl-sn-glycerol + CTP + H+ -> CDP-2-O- 3 -hydroxy geranyl-3-O-geranyl-sn-glycerol + Diphosphate  (cytosol)

104. CDP-digeranyl-sn-glycero-myo-inositol 3-phosphatidyltransferase 3 hydroxy (CDGGIPT2)
   CDP-2-O- 3 -hydroxy geranyl-3-O-geranyl-sn-glycerol + myo-Inositol -> 2-O- 3 hydroxy geranyl-3-O-geranyl-sn-glycero-1-phospho-myo-inositol + CMP + H+  (cytosol)

105. hydroxyarchaetidylinositol hydrogenase (HATIH)
   2-O- 3 hydroxy geranyl-3-O-geranyl-sn-glycero-1-phospho-myo-inositol + 7 H+ + 7 NADPH -> 2-O- 3 -hydroxyl phytanyl-3-O-phytanyl-sn-glycero-1-phospho-myo-inositol + 7 NADP+  (cytosol)

106. CDP-2-O- 3 -hydroxy geranyl-3-O-geranyl-sn-glyceroserine O-archaetidyltransferase (CDGGGSAT2)
   CDP-2-O- 3 -hydroxy geranyl-3-O-geranyl-sn-glycerol + L-Serine -> 2-O- 3 -hydroxy geranyl-3-O-geranyl-sn-glyceroserine + CMP + H+  (cytosol)

107. hydroxyarchaetidylserine hydrogenase (HATSH)
   2-O- 3 -hydroxy geranyl-3-O-geranyl-sn-glyceroserine + 7 H+ + 7 NADPH -> 2-O- 3 -hydroxy phytanyl-3-O-phytanyl-sn-glycero-l-phosphoserine + 7 NADP+  (cytosol)

108. hydroxyarchaetidylserine decarboxylase (HASD)
   2-O- 3 -hydroxy phytanyl-3-O-phytanyl-sn-glycero-l-phosphoserine + H+ -> 2-O- 3 -hydroxy phytanyl-3-O-phytanyl-sn-glycero-l-phosphoethanolamine + CO2  (cytosol)

109. CDP-alcohol phosphatidyltransferase glycerol 1-phosphate hydroxy (CDGGGPP4)
   CDP-2-O- 3 -hydroxy geranyl-3-O-geranyl-sn-glycerol + Glycerol 1-phosphate -> 2-O- 3 -hydroxy geranyl-3-O-geranyl-sn-glycerol-1-phospho-3 -sn-glycerol phosphate + CMP + H+  (cytosol)

110. digeranyl-sn-glycerol-1-phospho-3 -sn-glycerol phosphatase hydroxy (DGGPGP2)
   2-O- 3 -hydroxy geranyl-3-O-geranyl-sn-glycerol-1-phospho-3 -sn-glycerol phosphate + H2O -> 2-O- 3 -hydroxy geranyl-3-O-geranyl-sn-glycerol-1-phospho-3 -sn-glycerol + Phosphate  (cytosol)

111. hydroxyarchaetidylglycerol hydrogenase (HATGH)
   2-O- 3 -hydroxy geranyl-3-O-geranyl-sn-glycerol-1-phospho-3 -sn-glycerol + 7 H+ + 7 NADPH -> 2-O- 3 -hydroxy phytanyl-3-O-phytanyl-sn-glycerol-1-phospho-3 -sn-glycerol + 7 NADP+  (cytosol)

112. isopentenyl diphosphate isomerase type3 (IPDDI3y)
   coenzyme ferredoxin 420-2 oxidized + H+ + Isopentenyl diphosphate + NADPH -> Dimethylallyl diphosphate + coenzyme ferredoxin 420-2 reduced + NADP+  (cytosol)

113. orotate phosphoribosyltransferase (ORPT), EC 2.4.2.10
   Orotidine 5 -phosphate + Diphosphate <-> Orotate + 5-Phospho-alpha-D-ribose 1-diphosphate  (cytosol)

114. nicotinate-nucleotide diphosphorylase carboxylating (NNDPR), EC 2.4.2.19
   2 H+ + 5-Phospho-alpha-D-ribose 1-diphosphate + Quinolinate -> CO2 + Nicotinate D-ribonucleotide + Diphosphate  (cytosol)

115. nicotinate-nucleotide adenylyltransferase (NNAT)
   ATP + H+ + Nicotinate D-ribonucleotide -> Deamino-NAD+ + Diphosphate  (cytosol)

116. NAD synthase nh3 (NADS1), EC 6.3.1.5, 6.3.5.1
   ATP + Deamino-NAD+ + Ammonium -> AMP + H+ + NAD+ + Diphosphate  (cytosol)

117. NAD synthase glutamine-hydrolysing (NADS2), EC 6.3.5.1
   ATP + Deamino-NAD+ + L-Glutamine + H2O -> AMP + L-Glutamate + H+ + NAD+ + Diphosphate  (cytosol)

118. N-acetylglutamate synthase (ACGS), EC 2.3.1.1
   Acetyl-CoA + L-Glutamate -> N-Acetyl-L-glutamate + CoA + H+  (cytosol)

119. acetylglutamate kinase (ACGK), EC 2.7.2.8
   N-Acetyl-L-glutamate + ATP -> N-Acetyl-L-glutamyl 5-phosphate + ADP  (cytosol)

120. N-acetyl-g-glutamyl-phosphate reductase (AGPR), EC 1.2.1.38
   N-Acetyl-L-glutamate 5-semialdehyde + NADP+ + Phosphate <-> N-Acetyl-L-glutamyl 5-phosphate + H+ + NADPH  (cytosol)

121. ornithine transacetylase (ORNTAC), EC 2.3.1.35
   N2-Acetyl-L-ornithine + L-Glutamate <-> N-Acetyl-L-glutamate + Ornithine  (cytosol)

122. ornithine cyclodeaminase (ORNCD), EC 4.3.1.12
   Ornithine -> Ammonium + L-Proline  (cytosol)

123. Ornithine Decarboxylase (ORNDC), EC 4.1.1.17
   H+ + Ornithine -> CO2 + Putrescine  (cytosol)

124. homospermidine synthase (HSPMS), EC 2.5.1.44
   2 Putrescine -> sym-Homospermidine + Ammonium  (cytosol)

125. ornithine carbamoyltransferase (OCBT), EC 2.1.3.3
   Carbamoyl phosphate + Ornithine <-> L-Citrulline + H+ + Phosphate  (cytosol)

126. argininosuccinate synthase (ARGSS), EC 6.3.4.5
   L-Aspartate + ATP + L-Citrulline -> AMP + N omega - L-Arginino succinate + H+ + Diphosphate  (cytosol)

127. argininosuccinate lyase (ARGSL), EC 4.3.2.1
   N omega - L-Arginino succinate <-> L-Arginine + Fumarate  (cytosol)

128. Arginyl-tRNA synthetase (ARGTRS), EC 6.1.1.19
   L-Arginine + ATP + tRNA Arg -> AMP + L-Arginyl-tRNA Arg + Diphosphate  (cytosol)

129. arginine decarboxylase (ARGDC), EC 4.1.1.19
   L-Arginine + H+ -> Agmatine + CO2  (cytosol)

130. _agmatinase (AGMT), EC 3.5.3.11
   Agmatine + H2O -> Putrescine + Urea  (cytosol)

131. arginine deiminase (ARGDr), EC 3.5.3.6
   L-Arginine + H2O <-> L-Citrulline + Ammonium  (cytosol)

132. _fumarase (FUM), EC 4.2.1.2
   Fumarate + H2O <-> L-Malate  (cytosol)

133. malate dehydrogenase (MDH), EC 1.1.1.299, 1.1.1.37
   L-Malate + NAD+ -> H+ + NADH + Oxaloacetate  (cytosol)

134. citrate synthase (CS), EC 2.3.3.1, 2.3.3.16, 2.3.3.3
   Acetyl-CoA + H2O + Oxaloacetate -> Citrate + CoA + H+  (cytosol)

135. _aconitase (ACONT), EC 4.2.1.3
   Citrate <-> Isocitrate  (cytosol)

136. isocitrate dehydrogenase NADP (ICDHyr), EC 1.1.1.42
   Isocitrate + NADP+ <-> 2-Oxoglutarate + CO2 + NADPH  (cytosol)

137. L-alanine transaminase (ALATA_L), EC 2.6.1.2
   2-Oxoglutarate + L-Alanine <-> L-Glutamate + Pyruvate  (cytosol)

138. dihydrofolate synthase (DHFS), EC 6.3.2.12, 6.3.2.17
   ATP + Dihydropteroate + L-Glutamate -> ADP + 7 8-Dihydrofolate + H+ + Phosphate  (cytosol)

139. dihydrofolate reductase (DHFR), EC 1.5.1.3
   7 8-Dihydrofolate + H+ + NADPH <-> NADP+ + 5 6 7 8-Tetrahydrofolate  (cytosol)

140. phosphoribosylglycinamide formyltransferase (GARFT), EC 2.1.2.2
   10-Formyltetrahydrofolate + N1- 5-Phospho-D-ribosyl glycinamide <-> N2-Formyl-N1- 5-phospho-D-ribosyl glycinamide + H+ + 5 6 7 8-Tetrahydrofolate  (cytosol)

141. phosphoribosylformylglycinamidine synthase (PRFGS), EC 6.3.5.3
   ATP + N2-Formyl-N1- 5-phospho-D-ribosyl glycinamide + L-Glutamine + H2O -> ADP + 2- Formamido -N1- 5-phospho-D-ribosyl acetamidine + L-Glutamate + H+ + Phosphate  (cytosol)

142. phosphoribosylaminoimidazole synthase (PRAIS), EC 6.3.3.1
   ATP + 2- Formamido -N1- 5-phospho-D-ribosyl acetamidine -> ADP + 5-amino-1- 5-phospho-D-ribosyl imidazole + 2 H+ + Phosphate  (cytosol)

143. 4-amino-5-hydroxymethyl-2-methylpyrimidine synthetase (AHMMPS)
   5-amino-1- 5-phospho-D-ribosyl imidazole + 2 H+ -> 4-Amino-5-hydroxymethyl-2-methylpyrimidine + Glycolaldehyde + Phosphate  (cytosol)

144. hydroxymethylpyrimidine kinase ATP (HMPK1), EC 2.7.1.49
   4-Amino-5-hydroxymethyl-2-methylpyrimidine + ATP -> 4-Amino-2-methyl-5-phosphomethylpyrimidine + ADP + H+  (cytosol)

145. phosphomethylpyrimidine kinase (PMPK), EC 2.7.4.7
   4-Amino-2-methyl-5-phosphomethylpyrimidine + ATP -> 2-Methyl-4-amino-5-hydroxymethylpyrimidine diphosphate + ADP  (cytosol)

146. thiamine-phosphate diphosphorylase (TMPPP), EC 2.5.1.3
   2-Methyl-4-amino-5-hydroxymethylpyrimidine diphosphate + 4-Methyl-5- 2-phosphoethyl -thiazole + H+ -> Diphosphate + Thiamin monophosphate  (cytosol)

147. thiamine kinase (TMKr)
   ATP + Thiamin <-> ADP + H+ + Thiamin monophosphate  (cytosol)

148. thiamine-phosphate kinase (TMPKr)
   ATP + Thiamin monophosphate <-> ADP + Thiamine diphosphate  (cytosol)

149. phosphoribosylaminoimidazole carboxylase (AIRC2), EC 6.3.4.18
   5-amino-1- 5-phospho-D-ribosyl imidazole + ATP + Bicarbonate -> 5-phosphoribosyl-5-carboxyaminoimidazole + ADP + H+ + Phosphate  (cytosol)

150. phosphoribosylaminoimidazole carboxylase mutase rxn (AIRC3), EC 5.4.99.18
   5-amino-1- 5-phospho-D-ribosyl imidazole-4-carboxylate <-> 5-phosphoribosyl-5-carboxyaminoimidazole  (cytosol)

151. leucine transaminase (LEUTA), EC 2.6.1.42, 2.6.1.6, 2.6.1.67
   2-Oxoglutarate + L-Leucine <-> 4-Methyl-2-oxopentanoate + L-Glutamate  (cytosol)

152. tyrosine transaminase (TYRTA), EC 2.6.1.1, 2.6.1.5, 2.6.1.57
   2-Oxoglutarate + L-Tyrosine <-> 3- 4-Hydroxyphenyl pyruvate + L-Glutamate  (cytosol)

153. indolepyruvate ferredoxin oxidoreductase hydroxyphenylpyvurate (IOR3)
   3- 4-Hydroxyphenyl pyruvate + CoA + 2 ferredoxin oxidized 2 4Fe-4S <-> CO2 + 2 ferredoxin reduced 2 4Fe-4S + H+ + 4-Hydroxyphenylacetyl-CoA  (cytosol)

154. 2-oxoisovalerate ferredoxin reductase (VOR)
   3-Methyl-2-oxobutanoate + CoA + 2 ferredoxin oxidized 2 4Fe-4S <-> CO2 + 2 ferredoxin reduced 2 4Fe-4S + H+ + Isobutyryl-CoA  (cytosol)

155. formylmethanofuran dehydrogenase b (FMFD_b_)
   CO2 + 2 ferredoxin reduced 2 4Fe-4S + H+ + methanofuran b <-> 2 ferredoxin oxidized 2 4Fe-4S + formylmethanofuran b + H2O  (cytosol)

156. indolepyruvate ferredoxin oxidoreductase phenylpyvurate (IOR2)
   CoA + 2 ferredoxin oxidized 2 4Fe-4S + Phenylpyruvate <-> CO2 + 2 ferredoxin reduced 2 4Fe-4S + H+ + Phenylacetyl-CoA  (cytosol)

157. carbon monoxide dehydrogenase / acetyl-CoA synthase (CODHr)
   Acetyl-CoA + 2 ferredoxin oxidized 2 4Fe-4S + H2O + tetrahydrosarcinapterin <-> CO2 + CoA + 2 ferredoxin reduced 2 4Fe-4S + 2 H+ + N5-methyl-tetrahydrosarcinapterin  (cytosol)

158. 2-oxoglutarate synthase reversible (OORr)
   2-Oxoglutarate + CoA + 2 ferredoxin oxidized 2 4Fe-4S <-> CO2 + 2 ferredoxin reduced 2 4Fe-4S + H+ + Succinyl-CoA  (cytosol)

159. pyruvate synthase (POR2)
   CoA + 2 ferredoxin oxidized 2 4Fe-4S + Pyruvate <-> Acetyl-CoA + CO2 + 2 ferredoxin reduced 2 4Fe-4S + H+  (cytosol)

160. glucosamine-1-phosphate N-acetyltransferase (G1PACT), EC 2.3.1.157, 2.3.1.4
   Acetyl-CoA + D-Glucosamine 1-phosphate -> N-Acetyl-D-glucosamine 1-phosphate + CoA + H+  (cytosol)

161. UDP-N-acetylglucosamine diphosphorylase (UAGDP), EC 2.7.7.23
   N-Acetyl-D-glucosamine 1-phosphate + H+ + UTP -> Diphosphate + UDP-N-acetyl-D-glucosamine  (cytosol)

162. UDP-N-acetylglucosamine 2-epimerase (UAG2E), EC 5.1.3.14
   UDP-N-acetyl-D-glucosamine <-> UDP-N-acetyl-D-mannosamine  (cytosol)

163. UDP-N-acetyl-D-glucosamine 2-epimerase Hydrolysis (UAG2EMA), EC 3.2.1.183, 5.1.3.14, 5.1.3.7
   H2O + UDP-N-acetyl-D-glucosamine <-> N-Acetyl-D-mannosamine + H+ + UDP  (cytosol)

164. UDP-N-acetylglucosamine 1-carboxyvinyltransferase (UAGCVT), EC 2.5.1.7
   Phosphoenolpyruvate + UDP-N-acetyl-D-glucosamine -> Phosphate + UDP-N-acetyl-3-O- 1-carboxyvinyl -D-glucosamine  (cytosol)

165. UDP-N-acetylenolpyruvoylglucosamine reductase (UAPGR), EC 1.3.1.98
   H+ + NADPH + UDP-N-acetyl-3-O- 1-carboxyvinyl -D-glucosamine -> NADP+ + UDP-N-acetylmuramate  (cytosol)